Scheme of the mechanisms by which the lack of ZO-2 triggered cell hypertrophy
ZO-2 silencing induces renal hypertrophy through a cell cycle mechanism and the activation of YAP and the mTOR pathway. Alaide Domínguez-Calderón, et al. Mol Biol Cell. 2016 May 15;27(10):1581-1595. PMC4865316, F8

Scheme of the mechanisms by which the lack of ZO-2 triggered cell hypertrophy. The absence of ZO-2 promoted an increase in cell size by two mechanisms: an increase in the time that the cells spent in the G1 phase of the cell cycle, and the accumulation of YAP at the nucleus, which promoted the transcriptional activity that triggered subsequent activation of the PI3K/Akt/mTORC1 complex and its downstream target, S6K1, which increased protein synthesis. The increased inhibitory phosphorylation of GSK3β due to Akt activation inhibited the interactions of the SAV/APC/LATS1 complex in the Hippo pathway and thereby reduced the phosphorylation of YAP and promoted its transcriptional activity. Purple arrows, changes observed in MDCK ZO-2 KD cells; blue arrows, cross-talk between YAP and PI3K/Akt signaling pathways; green arrows, GSK-3β regulation of β-catenin transcriptional activity and the Hippo pathway.

Text mining of the figure suggests these Homo sapiens genes: APC, PTEN, PDK1, CTNNB1, MTOR, GSK3B
Text mining of the figure suggests these Mus musculus genes: Apc, Cd1, Pik3cb, Pten, Pdk1, Ctnnb1, Mtor, Gsk3b
